STK38L: innate immunity interactions
Curated in InnateDB. Organism: Homo sapiens.

ADRB2 interacts with STK38L (physical association). coimmunoprecipitation, epithelial cell, embryonic kidney cell line, PMID 23798571